# KIF2C
Type: protein
Organism: Homo sapiens
Identifier: Q99661
Protein name: Kinesin-like protein KIF2C

Targets:
1. KIF2C up-regulates Minus-end directed microtubule movement (phenotype) (indirect). PMID 19773780
2. KIF2C up-regulates Plus-end directed sliding movement (phenotype) (indirect). PMID 19773780